Pathway figure: Analogues designed and synthesized
Paper: Design and Synthesis of Novel Small-molecule Inhibitors of the Hypoxia Inducible Factor Pathway. Suazette Reid Mooring, et al. J Med Chem. ;54(24):8471-8489. PMC3292864, F2
